Organism: Homo sapiens
Source: UniProt family, family

Members (7):
LMOD1, LMOD2, LMOD3, TMOD1, TMOD2, TMOD3, TMOD4

Category: Tropomodulin